Cholesterol, VLDL
Homo sapiens, Comparative Toxicogenomics Database, MeSH D015243

Interactions in context:
- HMGCR intron polymorphism results in increased abundance of Cholesterol, VLDL (PMID 17870053)
